L-arginine biosynthesis in Bartonella bacilliformis (strain ATCC 35685 / KC583 / Herrer 020/F12,63)

Class: Amino-acid biosynthesis

Sub-pathway: N(2)-acetyl-L-ornithine from L-glutamate
Step 2 of 4: Acetylglutamate kinase, gene argB (BARBAKC583_1326), UniProt A1UUC1, EC 2.7.2.8
  N-acetyl-L-glutamate + ATP = N-acetyl-L-glutamyl 5-phosphate + ADP [RHEA:14629]
  Location: Cytoplasm
  Function: Catalyzes the ATP-dependent phosphorylation of N-acetyl-L-glutamate.
  Evidence for the pathway: by sequence model

Sub-pathway: carbamoyl phosphate from bicarbonate
Step 1 of 1: Carbamoyl phosphate synthase small chain, gene carA (BARBAKC583_0972), UniProt A1UTE8, EC 6.3.5.5
  hydrogencarbonate + L-glutamine + 2 ATP + H2O = carbamoyl phosphate + L-glutamate + 2 ADP + phosphate + 2 H(+) [RHEA:18633]
  L-glutamine + H2O = L-glutamate + NH4(+) [RHEA:15889]
  Evidence for the pathway: by sequence model

Sub-pathway: L-arginine from L-ornithine and carbamoyl phosphate
Step 2 of 3: Argininosuccinate synthase, gene argG (BARBAKC583_1361), UniProt A1UUF5, EC 6.3.4.5
  L-citrulline + L-aspartate + ATP = 2-(N(omega)-L-arginino)succinate + AMP + diphosphate + H(+) [RHEA:10932]
  Location: Cytoplasm
  Evidence for the pathway: by sequence model
Step 3 of 3: Argininosuccinate lyase, gene argH (BARBAKC583_0054), UniProt A1UQY9, EC 4.3.2.1
  2-(N(omega)-L-arginino)succinate = fumarate + L-arginine [RHEA:24020]
  Location: Cytoplasm
  Evidence for the pathway: by sequence model
